Olfr1323 (MGI:MGI:3031157)
GO-CAM causal activity model. Organism: Mus musculus.

Annotated activities:
- Or5bh3 acts causally upstream of or within G protein-coupled receptor signaling pathway [sequence alignment: PMID 14611657]
- Or5bh3 acts causally upstream of or within sensory perception of smell [sequence alignment: PMID 14611657]
- Or5bh3 has olfactory receptor activity [sequence alignment: PMID 14611657]
Other statements:
- Or5bh3 (located in membrane) [sequence alignment: PMID 14611657]